roxarsone (III)-glutathione complex (cpd46537) in ModelSEED biochemistry

formula C26H33AsN7O15S2, charge -3, mass 822.626; SMILES [NH3+][C@@H](CCC(=O)N[C@@H](CS[As](SC[C@H](NC(=O)CC[C@H]([NH3+])C(=O)[O-])C(=O)NCC(=O)[O-])c1ccc([O-])c([N+](=O)[O-])c1)C(=O)NCC(=O)[O-])C(=O)[O-]; InChIKey YGVWCQXARHQYHJ-VGWMRTNUSA-K

MetaCyc CPD-24369

Formed in:
- 2 GSH + roxarsone (III) => 2 H2O + roxarsone (III)-glutathione complex (rxn60086)
Consumed in:
- H2O + S-Adenosyl-L-methionine + Red-Thioredoxin + roxarsone (III)-glutathione complex <=> S-Adenosyl-homocysteine + 2 GSH + H+ + Ox-Thioredoxin + methylroxarsone (III) (rxn58320)